Regulon: cg3239 regulon
Species: Corynebacterium glutamicum ATCC 13032
Database: CoryneRegNet 7

Activated targets (1):
- cg3240: site atgcacaaagtgaat, predicted

Repressed targets (1):
- cg3239: site attcactttgtgcat, predicted
